Pathway figure: Common pathway of anoikis induction
Paper: Integrin Signaling, Cell Survival, and Anoikis: Distinctions, Differences, and Differentiation. Pierre H. Vachon. J Signal Transduct. 2011;2011:738137. PMC3139189, F3
Candidate Homo sapiens genes, from OCR of the figure and alias matching: SRC, CASP3, BAD, BMF, DIABLO, CASP9

Caption: Common pathway of anoikis induction. The loss of integrin-mediated adhesion results in the faltering of survival signals (Fak, Src, Akt, etc.), as well as in the activation of the initiator caspase CASP-8 through a mechanism which remains unclear (“?”). This in turn leads to a “low-intensity” activation of executioner caspases. On the one hand, these caspases will activate the pro-apoptotic homolog Bid and further inactivate pro-survival kinases associated with integrin signaling, among other things. On the other hand, the resulting cytoskeletal disruptions from the loss of integrin binding, further exacerbated by excutioner caspases, will release Bim and Bmf. Moreover, SAPKs (JNK and/or p38 isoforms) and DAPK1 are activated, presumably furthering cytoskeletal disruption, among other apoptotic functions. Overall, these events contribute to the translocation of the death signal to mitochondria, resulting ultimately in the formation of the apoptosome (see ) and thus rendering the process irreversible. Note that only the general outlines are shown herein, for the sake of concision. MEKK1*, constitutive active MEKK1 following caspase-cleavage; scissors: caspase-mediated cleavage.
